Pathway: phosphatidylethanolamine biosynthesis
Organism: Salmonella enteritidis PT4 (strain P125109)

Class: Phospholipid metabolism

Sub-pathway: phosphatidylethanolamine from CDP-diacylglycerol
Step 2 of 2: Phosphatidylserine decarboxylase proenzyme, gene psd (SEN4118), UniProt B5R023, EC 4.1.1.65
  a 1,2-diacyl-sn-glycero-3-phospho-L-serine + H(+) = a 1,2-diacyl-sn-glycero-3-phosphoethanolamine + CO2 [RHEA:20828]
  Cofactors: pyruvate
  Location: Cell membrane; Peripheral membrane protein
  Function: Catalyzes the formation of phosphatidylethanolamine (PtdEtn) from phosphatidylserine (PtdSer).
  Evidence for the pathway: by sequence model
